Curated chemical-gene interactions, Comparative Toxicogenomics Database
Organism: Bungarus fasciatus

Effects on cell and tissue processes:
- the compound results in decreased phospholipase A2 activity (PMID 27571102)

Compound: varespladib (MeSH C117948)
